Effect of extracellular zinc on cellular calcium signaling
Crosstalk of the group IIa and IIb metals calcium and zinc in cellular signaling. Wolfgang Maret. Proc Natl Acad Sci U S A. 2001 Oct 23;98(22):12325-12327. PMC60047, F1

The effect of extracellular zinc on cellular calcium signaling. (Pathway A), Mechanism proposed by Hershfinkel et al. (). (Pathway B), Alternative pathway through control of protein tyrosine kinases and phosphatases by zinc. Both pathways lead to phospholipase C activation, mobilization of intracellular calcium, and activation of the Na+/H+ exchanger. Zinc exporters and importers control the transport of zinc between the extracellular space and the cytoplasm.

Automatic matches of the figure's words to Homo sapiens gene names (unchecked): PLCD3, PLCB1, PLCE1, PLCB3, PLCB4, PLCG1, PLCG2, PLCD1, PLCZ1, PLCB2, PLCD4
